role of erbb2 in signal transduction and oncology
Signed pathway graph from BioCarta. Organism: Homo sapiens.
Genes (17): AKT1, CARM1, EP300, ERBB2, ERBB3, ESR1, GRB2, GRIP1, HRAS, IL6, MAP2K1, MAP2K2, MAPK1, MAPK3, PDPK1, RAF1, STAT3

- GTP activates or gives rise to (+) HRAS; GDP
- HRAS activates or gives rise to (+) RAF1; HRAS; GDP; PI3K
- PI3K activates or gives rise to (+) PIP3
- RAF1 activates or gives rise to (+) MAP2K1
- ERBB ligand/ERBB2/ERBB 1/3/4 is a complex of ERBB ligand, ERBB2/ERBB 1/3/4
- ERBB ligand/ERBB2/ERBB 1/3/4 activates or gives rise to (+) SHC/GRB2/SOS-1
- IL-6/IL-6/IL-6R-alpha/IL-6R-alpha/GP130/GP130/ERBB2 is a complex of IL6, IL-6R-alpha/IL-6R-alpha/GP130/GP130/ERBB2
- IL-6/IL-6/IL-6R-alpha/IL-6R-alpha/GP130/GP130 is a complex of IL-6/IL-6/IL-6R-alpha/IL-6R-alpha/GP130/GP130/ERBB2
- ERBB2 is released or formed from IL-6/IL-6/IL-6R-alpha/IL-6R-alpha/GP130/GP130/ERBB2
- ERBB2/ERBB3 is a complex of ERBB3, ERBB2
- ERBB2/ERBB3 activates or gives rise to (+) SHC/GRB2/SOS-1
- SHC/GRB2/SOS-1 activates or gives rise to (+) GDP
- IL-6/IL-6/IL-6R-alpha/IL-6R-alpha/GP130/GP130/JAKS is a complex of JAKs, IL-6/IL-6/IL-6R-alpha/IL-6R-alpha/GP130/GP130
- IL-6/IL-6/IL-6R-alpha/IL-6R-alpha/GP130/GP130/JAKS activates or gives rise to (+) STAT3
- PIP2 activates or gives rise to (+) PIP3
- PIP3 activates or gives rise to (+) PDPK1
- PDPK1 activates or gives rise to (+) AKT1
- MAP2K1 activates or gives rise to (+) MAPK3; MAP2K2
- MAP2K2 activates or gives rise to (+) MAPK3; MAP2K2; MAP2K1
- MAPK1 activates or gives rise to (+) ESR1; MAPK1; MAPK3
- MAPK3 activates or gives rise to (+) ESR1; MAPK1; MAPK3
- ER alpha/ER alpha/GRIP1/CARM1/p300 is a complex of EP300, CARM1, GRIP1, ESR1